cis-stilbene oxide (Homo sapiens): relations recorded in HumanCyc
The pairs below are inferred automatically from reactions and complexes. Any citations are for those, not for the pair itself.

cis-stilbene oxide is used to produce (R,R)-hydrobenzoin.